Glycolysis in Synechococcus sp. (strain JA-2-3B'a(2-13)) (Cyanobacteria bacterium Yellowstone B-Prime)

Class: Carbohydrate degradation

Sub-pathway: D-glyceraldehyde 3-phosphate and glycerone phosphate from D-glucose
Step 2 of 4: Glucose-6-phosphate isomerase, gene pgi (CYB_2919), UniProt Q2JHU0, EC 5.3.1.9
  alpha-D-glucose 6-phosphate = beta-D-fructose 6-phosphate [RHEA:11816]
  Location: Cytoplasm
  Function: Catalyzes the reversible isomerization of glucose-6-phosphate to fructose-6-phosphate.
  Evidence for the pathway: by sequence model

Sub-pathway: D-glyceraldehyde 3-phosphate from glycerone phosphate
Step 1 of 1: Triosephosphate isomerase, gene tpiA (CYB_2157), UniProt Q2JJQ9, EC 5.3.1.1
  D-glyceraldehyde 3-phosphate = dihydroxyacetone phosphate [RHEA:18585]
  Location: Cytoplasm
  Function: Involved in the gluconeogenesis. Catalyzes stereospecifically the conversion of dihydroxyacetone phosphate (DHAP) to D-glyceraldehyde-3-phosphate (G3P).
  Evidence for the pathway: by sequence model

Sub-pathway: pyruvate from D-glyceraldehyde 3-phosphate
Step 2 of 5: Phosphoglycerate kinase, gene pgk (CYB_1693), UniProt Q2JKX6, EC 2.7.2.3
  (2R)-3-phosphoglycerate + ATP = (2R)-3-phospho-glyceroyl phosphate + ADP [RHEA:14801]
  Location: Cytoplasm
  Evidence for the pathway: by sequence model
Step 3 of 5: 2,3-bisphosphoglycerate-independent phosphoglycerate mutase, gene gpmI (CYB_2684), UniProt Q2JIE9, EC 5.4.2.12
  (2R)-2-phosphoglycerate = (2R)-3-phosphoglycerate [RHEA:15901]
  Cofactors: Mn(2+)
  Evidence for the pathway: by sequence model
Step 4 of 5: Enolase, gene eno (CYB_2531), UniProt Q2JIT3, EC 4.2.1.11
  (2R)-2-phosphoglycerate = phosphoenolpyruvate + H2O [RHEA:10164]
  Cofactors: Mg(2+)
  Location: Cytoplasm. Secreted. Cell surface
  Function: Catalyzes the reversible conversion of 2-phosphoglycerate (2-PG) into phosphoenolpyruvate (PEP). It is essential for the degradation of carbohydrates via glycolysis.
  Evidence for the pathway: by sequence model
